Pathway: protoporphyrin-IX biosynthesis
Organism: Paracidovorax citrulli (strain AAC00-1) (Acidovorax citrulli)

Class: Porphyrin-containing compound metabolism

Sub-pathway: 5-aminolevulinate from L-glutamyl-tRNA(Glu)
Step 1 of 2: Glutamyl-tRNA reductase, gene hemA (Aave_3663), UniProt A1TTC3, EC 1.2.1.70
  (S)-4-amino-5-oxopentanoate + tRNA(Glu) + NADP(+) = L-glutamyl-tRNA(Glu) + NADPH + H(+) [RHEA:12344]
  Function: Catalyzes the NADPH-dependent reduction of glutamyl-tRNA(Glu) to glutamate 1-semialdehyde (GSA).
  Evidence for the pathway: by sequence model
Step 2 of 2: Glutamate-1-semialdehyde 2,1-aminomutase, gene hemL (Aave_0898), UniProt A1TKK8, EC 5.4.3.8
  (S)-4-amino-5-oxopentanoate = 5-aminolevulinate [RHEA:14265]
  Cofactors: pyridoxal 5'-phosphate
  Location: Cytoplasm
  Evidence for the pathway: by sequence model

Sub-pathway: coproporphyrinogen-III from 5-aminolevulinate
Step 4 of 4: Uroporphyrinogen decarboxylase, gene hemE (Aave_4469), UniProt A1TVM0, EC 4.1.1.37
  uroporphyrinogen III + 4 H(+) = coproporphyrinogen III + 4 CO2 [RHEA:19865]
  Location: Cytoplasm
  Function: Catalyzes the decarboxylation of four acetate groups of uroporphyrinogen-III to yield coproporphyrinogen-III.
  Evidence for the pathway: by sequence model
